MNXR156576: Lipopolysaccharide with a very long O-antigenconsisting of 15 repeat unitsgroup O:6 14 export

Reaction: Periplasmic lipopolysaccharide group O:6 14 with a very long O antigen polysaccharide [side 1] = Periplasmic lipopolysaccharide group O:6 14 with a very long O antigen polysaccharide [side 2]
Mass and charge balanced. Transport between compartments.

The same reaction in each source database:
- BiGG EX_LPS6_14_VL_e (Lipopolysaccharide with a very long O-antigenconsisting of 15 repeat unitsgroup O:6 14 export): Periplasmic lipopolysaccharide group O:6 14 with a very long O antigen polysaccharide [model boundary] = Periplasmic lipopolysaccharide group O:6 14 with a very long O antigen polysaccharide [extracellular]
- BiGG LPS6_14TVL (Lipopolysaccharide with very long O-antigen consisting of 100 repeat units group O:6 14 lpt translocase via ATP binding cassette): Periplasmic lipopolysaccharide group O:6 14 with a very long O antigen polysaccharide [extracellular] = Periplasmic lipopolysaccharide group O:6 14 with a very long O antigen polysaccharide [periplasm]
